Deposition of Energy leads to Impairment, Learning and memory (part 1 of 2)
Key event relationship 2838, AOP-Wiki
Upstream event: Deposition of Energy
Downstream event: Impairment, Learning and memory

Taxa (evidence): human (low), mouse (high), rat (high)
Life stages: Adult (high), Old Age (low), Juvenile (low)
Sex: Male (high), Female (low)

Part of:
- Deposition of Energy Leading to Learning and Memory Impairment (AOP 483)

Description:
Deposition of energy from ionizing radiation (IR) can induce biological changes within living systems (UNSCEAR, 1982). The amount of IR absorbed and consequently the amount of damage ensued is quantified by the linear energy transfer (LET) of the radiation. Low-LET radiation consists of electromagnetic ionizing radiation such as X- and gamma rays, as well as protons that deposit smaller amounts of energy, whereas high-LET radiation deposits large amounts of energy and includes heavy ions, alpha particles and high-energy and neutrons. Therefore, high-LET radiation produces dense ionization while low-LET radiation induces sparse ionization events where energy is exponentially absorbed by tissues.
Deposition of energy can lead to reduced cognitive function related to learning and memory. Impaired learning can be seen as diminished ability to create new associative or non-associative relationships, whereas impaired memory consists of reduced ability to establish sensory, short-term or long-term memories (Desai et al., 2022; Kiffer et al., 2019b). Multiple brain areas are involved in learning and memory processes, with the most well-known occurring in the hippocampal region, as well as the amygdala, the prefrontal cortex, the basal ganglia, and other areas of the neocortex. These regions of the brain have been shown to be affected by deposition of energy (Cucinotta et al., 2014; Desai et al., 2022; NCRP Commentary, 2016).
Following deposition of energy, the process begins at the macromolecular level from direct damage to neurons and glial cells and via the generation of oxidative stress and promotion of neuroinflammatory environments in the central nervous system (CNS) (Mhatre et al., 2022; Lalkovičová et al., 2022). The altered cellular environment caused by a deposition of energy can impact the functions of both neurons and glial cells, which can promote a persistent pro-inflammatory response, reduced neurogenesis, reduced dendritic spine lengths and density, and the inhibition of neuronal connectivity and synaptic activity (Hladik & Tapio, 2016; Cekanaviciute et al., 2018). In vivo studies link structural and functional changes in neurons and glial cells to a decreased ability to complete cognitive assessments that test various domains of learning and memory.

Evidence collection:
The strategy for collating the evidence to support the relationship is described in Kozbenko et al 2022. Briefly, a scoping review methodology was used to prioritize studies based on a population, exposure, outcome, endpoint statement.

Weight of evidence:
Overall Weight of Evidence: Moderate

Biological plausibility:
The biological rationale linking deposition of energy to impaired learning and memory is strongly supported in the literature, as reported by several review articles published on the subject (Desai et al., 2022; Kiffer et al., 2019b; Pasqual et al., 2021; NCRP, 2016; Collett et al., 2020; Cucinotta et al., 2014; Hladik & Tapio, 2016; Cekanaviciute et al., 2018; Mhatre et al., 2022; Lalkovičová et al., 2022; Greene-Schloesser et al., 2012; Turnquist et al., 2020; Katsura et al., 2021). It is well established that radiation exposure leads to both acute and chronic elevation in reactive oxygen species (ROS), and this subsequently mediates cell signaling within mature neurons, neural stem cells and glial cells (NCRP, 2016; Mhatre et al., 2022). ROS acts as a second messenger to activate microglia and astrocytes via redox-responsive transcription factor-mediated molecular signaling pathways, and once these glial cells are activated, they can adopt a pro-inflammatory morphology and thus release pro-inflammatory mediators (Hladik & Tapio, 2016; Cucinotta et al., 2014; Collett et al., 2020). Pro-inflammatory mediators such as cytokines mediate the immune response through ligand binding to cell surface receptors that can activate signaling cascades such as JAK-STAT or MAPK pathways to produce or recruit more cytokines (Mousa & Bakhiet, 2013; Prieto & Cotman, 2018).
Once these inflammatory reactions are initiated, the radiation-activated microglia can alter the functions of neurons. Structurally, the neuron is comprised of the cell body, dendrites, axon, and axon terminals (Lodish et al., 2000). Neurons communicate by electrical and chemical signaling via synapses, where axons from the presynaptic neuron interface with the dendritic arms of the postsynaptic neuron. Deposition of energy inhibits neuronal connectivity and synaptic activity through the loss of dendritic spines as well as dendrite length and branching (Cekanaviciute et al., 2018; Jandial et al., 2018). Overexpression of pro-inflammatory mediators disrupts the integrity of neurons through increased necrosis and demyelination, decreased neurogenesis, decreased neural stem cell proliferation and decreased synaptic complexity (Hladik & Tapio, 2016; Cekanaviciute et al., 2018; Lalkovičová et al., 2022). Together, these radiation-induced neuronal damage and persistent neuroinflammation alter learning and memory capabilities as evidenced by behavioral changes from in vivo studies.

Empirical evidence:
There is strong evidence supporting the connection between the deposition of energy leading to impaired learning and memory. The evidence was gathered from studies using in vivo rodent models and human studies. The applied stressors ranged from 0.5 cGy to 40 Gy and included heavy ions (e.g.,28Si, 16O, 56Fe, 48Ti), X-rays, gamma rays, protons, and alpha particles. Impaired learning and memory in rodents were measured through various behavioral tests that assessed several cognitive aspects such as short-term memory, long-term memory, recognition memory, spatial memory, working memory, declarative memory, associative learning, discrimination, and reversal learning (Britten et al., 2018; Rabin et al., 2014; Lonart et al., 2012; Britten et al., 2012; Bellone et al., 2015; Parihar et al., 2016; Rabin et al., 2012; Krukowski et al., 2018a; Forbes et al., 2014; Gan et al., 2019; Manda et al., 2007a; Acharya et al., 2016; Impey et al., 2016; Parihar et al., 2018; Belarbi et al., 2013; Krukowski et al., 2018b; Jewell et al., 2018; Rabin et al., 2015; Parihar et al., 2015; Kiffer et al., 2019a ; Hodges et al., 1998). Additionally in humans, cognitive test scores from the Swedish military enlistment exam of 18-year-old men, which evaluates general instruction, concept discrimination, technical comprehension, and spatial recognition, were used to evaluate the potential impact of beta ray, gamma ray, or X-ray exposures from radiotherapy treatment for cutaneous haemangioma when they were infants (18 months old or earlier) (Hall et al., 2004).
Dose Concordance
Many studies demonstrate dose concordance relating to deposition of emerging and impaired learning and memory. NOR is a behavioral assay that is used to evaluate recognition memory by measuring the time spent with a novel object instead of a familiar one after habituation and training with the familiar object (Cekanaviciute et al., 2018Mice irradiated with 9 Gy X-rays showed a DI (discrimination index; tendency to explore novel instead of familiar objects/locations) of -13 compared to the control of 23, demonstrating impaired memory after irradiation (Acharya et al., 2016). Another study in rats reported a reduction in the discrimination ratio (DR) from 0.5 to 0.2 after 40 Gy X-rays, also suggesting reduced learning and memory after radiation exposure (Forbes et al., 2014). However, this was only observed in 3-month-old rats. Mice irradiated with 0.05 or 0.3 Gy of either 16O and 48Ti particles showed a dose- and particle size-dependent decrease in the DI for NOR (Parihar et al., 2015; Parihar et al., 2016). Another study with heavy ions also reported impairments in novel object recognition after 0.1 Gy and 0.4 Gy of 56Fe ion irradiation, but not after 0.2 Gy of 56Fe ion irradiation (Impey et al., 2016). Memory was also inhibited in mice after 4He particle irradiation at 0.5 Gy, but not after 4He particle irradiation at 0.15 Gy or 1 Gy after being tested using NOR (Krukowski et al., 2018b). In a mixed ion beam study using the galactic cosmic ray (GCR) simulator, NOR was impaired after 0.15 Gy and 0.5 Gy of irradiation in males only, with no reduction in performance reported in female mice (Krukowski et al., 2018a). In contrast, results from a separate study suggest that there is an impact on female mice, as female mice irradiated with 16O particles showed dose-dependent decreases in the DR from 22 (control) to -2 (0.1 Gy) and -5 (0.25 Gy) for NOR (Kiffer et al., 2019a). Memory assessed with NOR was also impaired in rats exposed to various particles (protons, carbon, oxygen, silicon, titanium and iron ions) with doses from 0.1 to 2 Gy (Rabin et al., 2014). Rats irradiated with 0.25 Gy 56Fe or 0.05 Gy 16O particles showed attenuated memory, but not learning, measured with NOR (Rabin et al., 2015).
Object in Place (OiP), a similar test to NOR where the same objects are used but the locations of one or more of the objects is changed, is also used to assess memory (Cekanaviciute et al., 2018). Mice irradiated with 9 Gy X-rays showed a DI of -3 compared to the control of 38 suggesting impaired memory (Acharya et al., 2016). Mice irradiated with 16O particles showed a dose-dependent decrease in the DI for NOR at 0.05 or 0.3 Gy, while 48Ti irradiation also resulted in significantly decreased DI at both 0.05 and 0.3 Gy (Parihar et al., 2015; Parihar et al., 2016). After 0.05 and 0.3 Gy 4He irradiation, mice also showed reduced performance in the OiP test suggesting impaired memory (Parihar et al., 2018).
A few studies used the multistage attentional set shifting (ATSET) test, which measures the ability to relearn cues over various schedules of reinforcement (Heisler et al., 2015). During ATSET, simple discrimination (SD) was inhibited by 0.05, 0.15 and 0.2 Gy of 28Si particles in rats, shown by increased latency to complete the task and a 20 to 30 percentage point decrease in completion of various stages (Britten et al., 2018). Of rats irradiated with 0.2 Gy 56Fe particles, 2 of 11 completed all stages, while 8 of 11 control rats completed all stages (Lonart et al., 2012). In addition, the same study (Lonart et al., (2012) demonstrated that irradiated rats required significantly more attempts to complete the SD stage. The number of attempts for compound discrimination (CD) was increased about 2-fold from 0.01 to 0.15 Gy in rats irradiated with 56Fe particles (Jewell et al., 2018). There was also a dose-dependent decrease in the percent of rats that failed at least 1 stage. Similarly, rats took more trial (2X) to complete the CD stage after 5 cGy of 48Ti (Parihar et al., 2016).
Fear conditioning (FC) and fear extinction (FE) are used to assess learning and memory. FC measures the learned fear response to an adverse event, while FE measures the dissociation of this response to the adverse event (Parihar et al., 2016). Mice tested with fear conditioning after 9 Gy X-rays spent 19% of the time frozen, while control mice spent 43% of the time frozen during the context test (Acharya et al., 2016). Mice irradiated with 0.3 Gy 48Ti showed similar levels of FC to controls, but FE was inhibited in irradiated mice as they were unable to abolish fear memory (Parihar et al., 2016). This also occurred for 0.05 Gy 4He particles (Parihar et al., 2018).
Various maze tests were performed to assess learning and memory. During an MWM test, control mice took 246 cm to reach the hidden platform, while 10 Gy-irradiated mice took 392 cm (Belarbi et al., 2013). A water maze did not show initial differences in learning and memory after 0.5 Gy protons, but reversal learning, where mice had to forget what they had previously learned, showed 1.6-fold increased swim distance to the hidden platform in irradiated mice (Bellone et al., 2015). Rats irradiated with X-rays (13 Gy) and 56Fe particles (0.2, 0.4 and 0.6 Gy) showed increased escape latency compared to controls (Britten et al., 2012). A Hebb-Williams maze after rats were irradiated with 6 Gy gamma rays showed significant decreases in learning and memory as well (Manda et al., 2007a). After irradiation, rats exposed to 25 Gy had significant impairments in both the T-maze, a measure of spatial working memory, and water maze tests, while rats exposed to lower dose of 20 Gy, had significant impairment of working memory in the T-maze (Hodges et al., 1998).
A Swedish cohort study by Hall et al. (2004) showed that exposure to β-rays, gamma rays and X-ray doses of 1 to 250 mGy for treatment of cutaneous hemangioma during infancy was related to reduced test scores approximately 18 years later, including tests of concept discrimination (P=0.03), general instruction (P=0.03) and technical comprehension (P=0.003). In mice, reduced performance on temporal order (TO) tasks, where short-term memory is assessed through the animals’ preference to two sets of objects, was reported after 0.05 and 0.3 Gy of 16O, 48Ti and 4He particle irradiation (Parihar et al., 2016; Parihar et al., 2018). A three-chamber social approach task, which assesses social memory, was impaired in male mice after 0.5 Gy of exposure to the GCR simulator compared with animals exposed to 0.15 Gy of GCR simulator. However, there were no significant differences in TO in the exposed animals compared to unexposed controls (Krukowski et al., 2018a). Performance on operant responding, which reflects the cortex’ ability to organize processes was assessed in rats. Performance on this test was reduced after 0.25, 0.5, 1 and 2 Gy 56Fe ion exposure, suggesting alterations in learning and memory (Rabin et al., 2012). However, there was no consistent trend across doses (Rabin et al., 2012).
Furthermore, a meta-analysis identified several studies that showed a risk of developing central nervous diseases such as Alzheimer’s and dementia after exposure to low-to-moderate doses of ionizing radiation in adulthood. The various studies investigated CNS diseases in relation to occupational exposure, environmental exposure, those exposed for medical purposes, Chernobyl cleanup workers and Japanese Atomic Bomb Survivors with dose ranges <1 Gy. Results from the meta-analysis suggest that there is no increase in standardized mortality ratio (SMR) from diseases of the nervous system when comparing the radiation exposed cohorts to the general population. However, there was a positive and significant excess relative risk from ionizing radiation for Parkinson’s disease (Azizova et al., 2020; Lopes et al., 2022).
Time Concordance
Novel object recognition (NOR) was used in multiple studies to assess recognition memory at varying time points following energy deposition. In many cases, the deposition of energy by radiation led to impaired recognition memory in the animal models studied. A decrease in DI indicates a reduction in recognition memory. At 5 to 6 weeks after 9 Gy irradiation, mice had decreased DI for NOR (Acharya et al., 2016). Similarly, at 6 weeks after 48Ti (0.05 and 0.30 Gy) and 16O (0.30 Gy) irradiation, the DI for NOR decreased significantly in male mice (Parihar et al., 2015). After exposure to 5 and 30 cGy of 48Ti, cognitive impairment was greater after 24 weeks than 12 weeks as evidenced by reduced NOR DI for both doses of 48Ti (Parihar et al., 2016). Mice at 90 days post helium exposure or 45 days post GCR simulator radiation (0.15 or 0.50 Gy) both demonstrated memory impairments as mice were unable to distinguish novel and familiar objects (Krukowski et al., 2018a; Krukowski et al., 2018b). After 2 weeks of exploring, mice previously irradiated with 0.1 or 0.4 Gy showed impaired object recognition; however, at the 20-week time-point, no impairment was indicated following 0.1, 0.2 or 0.4 Gy of 56Fe (Impey et al., 2016). NOR performance was impaired in mice at 2- and 4-months post 16O irradiation, 11 months post 12C irradiation, at 3- and 12-months post 56Fe exposure and at 7- and 17-months post 48Ti irradiation. As well, NOR was impaired 4, 5, 9, 10 and 13 months after 28Si exposure, with the lowest performance occurring at 9 months (Rabin et al., 2014). Mice demonstrated impaired memory 270 days after 16O radiation at 0.01 Gy or 0.25 Gy (Kiffer et al., 2019a). Four and 13 months after proton exposure, NOR was impaired in rats (Rabin et al., 2014). Also in rats, memory ability decreased 18 h after 56Fe and 16O exposure but no significant changes in learning ability by NOR were found after 48 h (Rabin et al., 2015). Months after 40 Gy X-ray irradiation, rats showed differences in NOR results by age. Rats that were 3 months old at the time of irradiation, showed a decrease in NOR 3 months post irradiation, while no changes were observed in older ages and later timepoints (Forbes et al., 2014). No changes in novel object location (NOL) were observed for rats between 6 and 15 months of age (Forbes et al., 2014).
To study spatial learning and memory, mice and rat models were subjected to various maze tests. Proton-irradiated mice tested with Barnes maze and water maze did not show impairment 3 months after irradiation (Bellone et al., 2015). However, 3 months after exposure to 13 Gy of X-rays, rats became less capable of escaping the Barnes maze and demonstrated increased escape latency (Britten et al., 2012). After 6 months, mice reached the platform with a longer distance during the reversal learning test (Bellone et al., 2015). Rats exposed to 0, 8 and 10 Gy of X-rays experienced no impairments in spatial memory, while those exposed to 0.2, 0.4 and 0.6 Gy 56Fe demonstrated increased relative escape latency over the 3-day testing periods (Britten et al., 2012). Cognitive changes in spatial learning or memory were observed in the water maze after 2 weeks, but not at 20 weeks (Impey et al., 2016). Mice studied in a water maze 1 year following 4He irradiation (0.05 and 0.30 Gy) showed impaired cognitive flexibility and memory retrieval (Parihar et al., 2018). Mice previously irradiated with 6 Gy gamma rays needed a 1.7-fold increase in time to reach the goal of the Hebb-William maze by day 30 post-irradiation, while in the control, the time required decreased 0.2-fold by day 30 (Manda et al., 2007a). Irradiated mice 9 months after 16O irradiation at 0.1 and 0.25 Gy had no difference in positive discrimination ratio during a Y-maze test, a measure spatial working memory, compared with control mice, indicating that radiation had no effect on memory 9 months post-irradiation (Kiffer et al., 2019a). Rats irradiated at 20 Gy and 25 Gy experienced deficits in T-maze testing 35 weeks post irradiation and at 44 weeks, rats exposed to 25 Gy reflected working memory deficits assessed by the water maze test (Hodges et al., 1998).
OiP used in multiple studies showed impairment in discrimination of objects after irradiation. Mice 5 to 6 weeks after 9 Gy irradiation showed decreased OiP DI (Acharya et al., 2016). Similarly, 6 weeks after charged particle exposure, the DI for OiP in male mice decreased to a greater extent following 48Ti irradiation compared to 16O irradiation (Parihar et al., 2015). As well, a greater change was observed after 0.30 Gy of 16O irradiation compared with 0.05 Gy of 16O irradiation after 6 weeks, indicating higher impairment at the higher dose (Parihar et al., 2015). In a similar experiment to Parihar et al. (2015), the OiP DI decreased after 0.30 Gy of 48Ti irradiation at week 12, in addition to DI decrease at 24 weeks after 0.30 Gy of 16O irradiation and 0.05 Gy of 48Ti irradiation. Hence, cognitive impairment was greater after 24 weeks than 12 weeks (Parihar et al., 2016). 4He particle irradiation of mice led to long-term recognition memory impairments at 6, 15 and 52 weeks post-radiation (Parihar et al., 2018).
Fear conditioning and fear extinction of previously irradiated mice were studied at different timepoints after irradiation. Mice irradiated with 0.3 Gy and 0.05 Gy spent more time freezing their motion than the control mice at 24 weeks and 1 year, respectively, following irradiation (Parihar et al., 2016; Parihar et al., 2018). Mice irradiated with 9 Gy X-rays spent less time frozen during FC, measured after 5-6 weeks (Acharya et al., 2016). FE was attenuated in mice after 0.3 Gy of 48Ti irradiation after 24 weeks post-irradiation (Parihar et al., 2016). The same was found after 0.05 Gy of 4He exposure 1-year post-irradiation (Parihar et al., 2018).
ATSET was used to assess simple and compound discrimination, reversal learning and set shifting, among others. Only 2 out of 11 of the irradiated rats (0.20 Gy of 56Fe) completed all the paradigms 90 days after radiation compared to 8 out 11 unirradiated rats that completed all paradigms (Lonart et al., 2012). At 90-days post-irradiation, irradiated rats required more trial attempts to complete the simple discrimination stage compared to the control rats (Lonart et al., 2012). Rats took 2-fold more tries to complete the CD stage 12 weeks after radiation (Parihar et al., 2016).
In irradiated mice, temporal order DI decreased at 12 and 24 weeks for all tested doses (0.05 or 0.30 Gy of 16O or 48Ti), demonstrating cognitive impairment (Parihar et al., 2016). Meanwhile, Parihar et al. (2018) found impaired TO memory for 6-, 15- and 52-weeks post 4He particle irradiation (Parihar et al., 2018). Male mice had significantly impaired social memory in the three-chamber social approach task at day 45 following exposure to 0.50 Gy of the GCR simulator (Krukowski et al., 2018a). Operant responding as a cognitive function test was used on 56Fe irradiated rats who showed decreased cognitive function at 2, 4-8, 10-, and 15-months post-irradiation (Rabin et al., 2012). Swedish men who were irradiated under 18 months of age were found to have cognitive impairments following reduced test scores for technical comprehension, concept discrimination and general instruction at 18 and 19 years old (Hall et al., 2004).
Incidence Concordance
No available data.
Essentiality
As deposition of energy is a physical stressor, it cannot be blocked by chemicals although it can be shielded. Further research is required to determine the effect of shielding radiation on learning and memory. Since deposited energy initiates events immediately, the removal of deposited energy also supports the essentiality of the key event. Studies that do not deposit energy are observed to have no downstream effects. However, impaired learning and memory can occur in response to ionizing radiation, although in the absence of this energy deposition, compromised cognitive abilities would occur with aging, or if predisposed to neurodegenerative diseases such as Alzheimer’s (Lindsay et al., 2002).

Uncertainties and inconsistencies:
-
Most of the evidence for this KER is supported using in vivo rodent models; therefore, there is still a knowledge gap on how radiation exposure realistically alters the brains of other species, such as humans, to lead to impaired learning and memory (Desai et al., 2022). Additionally, further research is needed to gain a better understanding on the sex differences in behavioral effects after radiation exposure (Kiffer et al., 2019b).
-
Belarbi et al. (2013) did not find any changes in NOR performance after 10 Gy gamma rays.
-
Forbes et al. (2014) showed impaired ability during NOR tests, but not during NOL tests after 40 Gy X-rays.
-
Kiffer et al. (2019a) showed impaired ability during NOR tests, but not during Y-maze tests after 0.1 and 0.25 Gy 16O particles.
-
Miry et al. (2021) showed impaired hippocampal-dependent learning and memory 2 months after 10, 50 and 100 cGy 56Fe exposure, but by 6 months post-exposure, deficits in spatial learning were no longer observed in irradiated mice. Instead, enhanced spatial learning was observed at 12- and 20-months post-exposure.

Known modulating factors:
Modulating Factor | Details | Effects on the KER | References
Drug | PLX5622-1200ppm (PLX) diet that contains a CSF1-R (colony stimulating factor 1 receptor) inhibitor that induces depletion of microglia within 3 days. | The PLX diet was able to rescue the short and long-term memory impairments due to radiation exposure. | Krukowski et al., 2018b; Acharya et al., 2016
Drug | Fluoxetine treatment – an antidepressant that belongs to the selective serotonin reuptake inhibitor (SSRI) class. | Fluoxetine was able to attenuate the learning and memory defects in mice that were subjected to radiation. | Gan et al., 2019
Genotype | CCR2 (chemokine C-C motif receptor 2) knockout. CCR2 is involved in peripheral macrophage infiltration at the sites of injury in the CNS. | CCR2 deficiency was able to prevent the cognitive impairments induced by cranial radiation as shown by improvements in the MWM test. | Belarbi et al., 2013
Drug | Treatment with α-lipoic acid (LA) as it has antioxidant properties. | LA-treated mice did not show any significant decline in spatial memory post-irradiation. | Manda et al., 2007b
Sex | Male and female mice responded differently to NOR, three chamber social approach and open field task following irradiation. | Male animals generally demonstrated memory impairment after irradiation. | Krukowski et al., 2018a
Drug | Treatment with melatonin as it is involved in many physiological processes and has antioxidant properties. | Pre-treatment with melatonin showed significant protection against impairment in learning ability. Melatonin was found to reduce the time taken to reach the goal in a Hebb-Williams maze compared to irradiation. | Manda et al., 2007a
Various modulating factors | Commonly applied countermeasures include: Those targeting the reduction of oxidative stress (ie. Pharmaceutical antioxidants, nutritional antioxidants) Decreasing DNA damage (ie. Overexpression of BMI1 gene to accelerate DNA repair) Enhancing cell survival (ie. Inhibition of p53-induced apoptosis) Reducing inflammation (ie. Pharmaceutically blocking pro-inflammatory cytokine/chemokine signaling) Limiting tissue damage and increasing repair (ie. Cell transplants) | Various approaches to CNS radioprotection have been utilized as either primarily protective (administered prior to irradiation) or mitigative (administered after irradiation). These countermeasures have been found to limit the harmful effects of radiation exposure. | Pariset et al., 2021
Stress | Psychological Stress | Psychological stress related to perceived risk of radiation exposure can also impact learning and memory. | Collett et al., 2020

Quantitative understanding:
The table below provides some representative examples of quantitative linkages between the two key events. It was difficult to identify a general trend across all the studies due to differences in experimental design and reporting of the data. All data is statistically significant unless otherwise stated.
Dose Concordance
Reference | Experiment Description | Result
Hodges et al., 1998 | In vivo. Male Sprague-Dawley Rats were irradiated with X-rays at 0, 20 Gy or 25 Gy at 1.4 Gy/min. Rats were tested from 26 weeks to 44 weeks after irradiation using the T maze and water maze to assess working memory and brain damage induced by radiation. | Rats irradiated with 25 Gy, showed impairments in all tests and rats irradiated with 20 Gy were not as impaired in the water maze learning and had no impairment in water maze working memory. Rats irradiated with 20 Gy had significant impairment of working memory in the T-maze.
Hall et al., 2004 | In vivo. A Swedish cohort study that analyzed military tests of learning ability, logical reasoning and spatial recognition of 2211 men 17-18 years after β-ray, 26Ra gamma ray or X-ray radiation for cutaneous hemangioma before the age of 18 months from 1930-1959. | Test scores for concept discrimination and general instruction as well as technical comprehension decreased in a dose-dependent manner from 0 to 250 mGy. Spatial recognition did not significantly change.
Acharya et al., 2016 | In vivo. C57Bl/6J mice were irradiated with 9 Gy X-rays and novel object recognition (NOR), OiP and FC were measured. The DI was calculated from exploration times in familiar and novel locations. Percent of time spent freezing was used to determine FC. | The DI for NOR was 23 without irradiation and -13 with 9 Gy. The DI for OiP was 38 without irradiation and -3 with 9 Gy. Mice without irradiation spent 43% of the time frozen and mice with 9 Gy spent 19% of the time frozen during the context test.
Belarbi et al., 2013 | In vivo. C57Bl/6J mice were irradiated with 10 Gy 137Cs gamma rays. NOR and MWM were used to determine learning and memory impairment. | NOR did not show any significant differences between control and 10 Gy irradiated groups. In MWM, control mice traveled 246 cm to the hidden platform, while 10 Gy irradiated mice traveled 392 cm to the hidden platform.
Bellone et al., 2015 | In vivo. Male B6C3F1/J mice were irradiated with 150 MeV protons at 0.5 Gy (1.5-2.5 Gy/min). A water maze was used to assess learning and memory. | No changes were found initially during the water maze test, but irradiated mice took a 1.6-fold longer swim distance to reach the platform during the reversal learning phase.